5-alpha-Dihydroprogesterone
Tetraodon, Comparative Toxicogenomics Database, MeSH D043582

Interactions in context:
- 5-alpha-Dihydroprogesterone binds to and results in increased activity of NR1I2 protein (PMID 21291553)
